# Cdk9- Il6st complex

Organism: Mus musculus
Source: CORUM
Purification: coimmunoprecipitation; far western blotting
Reference: PMID 12386808

The pleiotropic activities of the gp130-utilizing cytokinespoint to an extensive role for Cdk9 as aregulator of immune response, inflammation and celldifferentiation.

Subunits (2):
- Cdk9 (cyclin dependent kinase 9): Cyclin-dependent kinase 9
- Il6st (interleukin 6 signal transducer): Interleukin-6 receptor subunit beta

Functions: signaling; cytoplasm
